Relations of Homo sapiens GGPS1 in KEGG, through Pathway Commons
These relations were computed from reaction records, so a cited paper may support only one of the underlying steps.

GGPS1 catalyses a step that precedes the step catalysed by COX10 [PMID 8078902, 12928484, 16698791].